Ortholog: LIM domain kinase 2
KEGG ortholog K05744
Symbol: LIMK2
EC: 2.7.11.1

Pathways:
  Axon guidance (map04360)
  Fc gamma R-mediated phagocytosis (map04666)
  Regulation of actin cytoskeleton (map04810)
  Human immunodeficiency virus 1 infection (map05170)

Functional classification:
  KEGG Orthology (KO) > Brite Hierarchies > Protein families: metabolism > Protein kinases
  Enzymes > 2. Transferases > 2.7  Transferring phosphorus-containing groups > 2.7.11  Protein-serine/threonine kinases > 2.7.11.1  non-specific serine/threonine protein kinase
  Protein kinases > Serine/threonine kinases: TKL group > LISK family [OT]

Genes in model organisms:
  Homo sapiens (human): LIMK2
  Mus musculus (house mouse): Limk2
  Rattus norvegicus (rat): Limk2
  Danio rerio (zebrafish): limk2

References:
  Maekawa M et al. Signaling from Rho to the actin cytoskeleton through protein kinases ROCK and LIM-kinase. Science 285:895-8 (1999) doi:10.1126/science.285.5429.895
  Okano I et al. Identification and characterization of a novel family of serine/threonine kinases containing two N-terminal LIM motifs. J Biol Chem 270:31321-30 (1995) PMID:8537403
